# Insr
Organism: Mus musculus
Protein name: Insulin receptor

Ligands in cell-cell communication lists:
Igf2 (Insulin-like growth factor 2): listed by Baccin 2020, Cain 2020, CellTalkDB, ConnectomeDB2025, LIANA mouse consensus, NicheNet v1, OmniPath ligrecextra, Skelly 2018, Yuzwa 2016; stimulation; GrowthFactor; secreted ligand; curators' verdict: correct; PMID 9281335, 9722981, 33961781, 38521788
Igf1 (Insulin-like growth factor 1): listed by Baccin 2020, Cain 2020, CellTalkDB, LIANA mouse consensus, NicheNet v1, OmniPath ligrecextra, Skelly 2018; predicted; stimulation; GrowthFactor; secreted ligand; curators' verdict: correct; PMID 31318893, 23518924, 35660159, 26027733, 32196115, 8452530
Ins2 (Insulin-2): listed by Baccin 2020, CellChatDB v2, ConnectomeDB2025, Ding 2016, LIANA mouse consensus, NicheNet v1, OmniPath ligrecextra; INSULIN signalling; secreted signaling; KEGG: mmu04911; inferred from the human pair; stimulation; secreted ligand; curators' verdict: not expressed; PMID 24633815, 2550426, 15870194, 35177603, 20332342, 29512653, 21317886, 21743783, 23363978, 30197476, 22832498, 24296476, 8393875, 35289328, 36310231, 16956584, 23304064, 23223021, 31727777, 30356040, 29604334, 19902173, 23302862, 36171189, 22521887, 29061371, 18988627, 26245346, 33293421, 36181268, 31436533, 1654905, 31206703, 26374090, 35074483, 34208786, 11278498, 29069585, 23331499, 25092300, 19752148, 32483339
Ahsg (Alpha-2-HS-glycoprotein): listed by Baccin 2020, Cain 2020, CellTalkDB, ConnectomeDB2025, LIANA mouse consensus, Skelly 2018; inferred from the human pair; ecm ligand; curators' verdict: not expressed; PMID 23314177, 7906861
Arf1 (ADP-ribosylation factor 1): listed by Cain 2020, LIANA mouse consensus, NicheNet v1, OmniPath ligrecextra, Skelly 2018; predicted; PMID 9197239
Nampt (Nicotinamide phosphoribosyltransferase): listed by Cain 2020, LIANA mouse consensus, NicheNet v1, OmniPath ligrecextra, Skelly 2018; stimulation; PMID 28490838, 15604363
Hras (GTPase HRas): listed by Cain 2020, LIANA mouse consensus, OmniPath ligrecextra, Skelly 2018; PMID 3109943
Calm1 (Calmodulin-1): listed by Cain 2020, NicheNet v1, OmniPath ligrecextra; predicted; PMID 32196115, 12153558, 8639568
Gip (Gastric inhibitory polypeptide): listed by LIANA mouse consensus, OmniPath ligrecextra, Skelly 2018; PMID 32196115
Sorbs1 (Sorbin and SH3 domain-containing protein 1): listed by Cain 2020, LIANA mouse consensus, Skelly 2018
Ins1 (Insulin-1): listed by CellChatDB v2, OmniPath ligrecextra; INSULIN signalling; secreted signaling; KEGG: mmu04910; stimulation; PMID 24633815, 15870194, 2550426, 35177603, 20332342, 29512653, 21317886, 21743783, 23363978, 30197476, 22832498, 24296476, 8393875, 35289328, 36310231, 16956584, 23304064, 23223021, 31727777, 30356040, 29604334, 19902173, 23302862, 36171189, 22521887, 29061371, 18988627, 26245346, 33293421, 36181268, 31436533, 1654905, 31206703, 26374090, 35074483, 34208786, 11278498, 29069585, 23331499, 25092300, 19752148, 32483339
Ptprf (Receptor-type tyrosine-protein phosphatase F): listed by NicheNet v1, OmniPath ligrecextra; predicted; stimulation; PMID 8995282, 1303753, 1321126, 11158333, 10734133, 10592173, 7852302, 8732688, 15588985, 23331499, 19910497
A0A0R4J1Q7: listed by OmniPath ligrecextra; inhibition; PMID 10615944, 11289049
A0A5F8MPJ2: listed by OmniPath ligrecextra; PMID 11374898, 9447983, 17145710
Calm2 (Calmodulin-2): listed by Cain 2020
Calm3 (Calmodulin-3): listed by Cain 2020
Ceacam1 (Cell adhesion molecule CEACAM1): listed by NicheNet v1; predicted
Ctdsp1 (Carboxy-terminal domain RNA polymerase II polypeptide A small phosphatase 1): listed by Cain 2020
Dsc2 (Desmocollin-2): listed by NicheNet v1; predicted
Dsg2 (Desmoglein-2): listed by NicheNet v1; predicted
Dusp18 (Dual specificity protein phosphatase 18): listed by NicheNet v1; predicted
Efnb1 (Ephrin-B1): listed by NicheNet v1; predicted
Efnb2 (Ephrin-B2): listed by NicheNet v1; predicted
Hgf (Hepatocyte growth factor): listed by NicheNet v1; predicted
INS: listed by Yuzwa 2016
Jag2 (Protein jagged-2): listed by NicheNet v1; predicted
Kl (Klotho): listed by NicheNet v1; predicted
Pcdh7: listed by NicheNet v1; predicted
Ptprc (Receptor-type tyrosine-protein phosphatase C): listed by NicheNet v1; predicted